EC 1.1.1.316: L-galactose 1-dehydrogenase (BRENDA)
Reaction: L-galactose + NAD+ = L-galactono-1,4-lactone + NADH + H+
Class: Oxidoreductases > Acting on the CH-OH group of donors > With NAD+ or NADP+ as acceptor
Synonyms: GALDH, GDH, L-galactose 1-dehydrogenase, L-galactose dehydrogenase, L-GalDH
BRENDA pathways: ascorbate metabolism
KEGG pathways: Ascorbate and aldarate metabolism; Biosynthesis of secondary metabolites
MetaCyc pathways: L-ascorbate biosynthesis I (plants, L-galactose pathway)

Oh, M.M.; Carey, E.E.; Rajashekar, C.B. Environmental stresses induce health-promoting phytochemicals in lettuce (2009), Plant Physiol. Biochem., 47, 578-583.
Organisms: Lactuca sativa
Expression: up-regulated (expression is rapidly activated by chilling stress, heat shock and high light)
Names used: L-GalDH

Mieda, T.; Yabuta, Y.; Rapolu, M.; Motoki, T.; Takeda, T.; Yoshimura, K.; Ishikawa, T.; Shigeoka, S. Feedback inhibition of spinach L-galactose dehydrogenase by L-ascorbate (2004), Plant Cell Physiol., 45, 1271-1279.
Organisms: Spinacia oleracea
Protein: GDH (Q6BDJ2)
Natural substrates and products: L-galactose + NAD+ => L-galactono-1,4-lactone + NADH + H+ (a step in the Smirnoff-Wheeler pathway, ascorbate biosynthesis in higher plants)
Substrates and products: L-galactose + NAD+ => L-galactono-1,4-lactone + NADH + H+ (activity with 1 mM NADP+ was 4.7% of that with 1 mM NAD+, no activity with L-fructose, L-mannose, L-Xylose, L-arabinose, D-galactose, D-glucose, L-fucose, D-mannose and D-arabinose); L-galactose + NAD+ => L-galactono-1,4-lactone + NADH + H+ (high specificity for L-galactose. The activity with 1 mM NADP+ is 4.7% of that with 1 mM NAD+); L-glucose + NAD+ -> ? (11.9% of the activity with L-galactose); L-gulose + NAD+ -> ? (71.4% of the activity with L-galactose); no activity with L-fructose, L-mannose, L-xylose, L-arabinose, D-galactose, D-glucose, L-fucose, D-mannose and D-arabinose
Cofactors: NAD+; NAD+ (the activity with 1 mM NADP+ is 4.7% of that with 1 mM NAD+); NADP+ (the activity with 1 mM NADP+ is 4.7% of that with 1 mM NAD+)
Activators (+): dithiothreitol (1 mM, 17% stimulation); DTT (1 mM: 17% stimulation); glutathione (1 mM: 28% stimulation); glutathione (1 mM, 28% stimulation)
Inhibitors (-): 4-chloromercuribenzoate (0.2 mM: 92% inhibition); L-ascorbate (1 mM, 41% inhibition, linear-competitive inhibition, inhibition is reversible, equilibrium-type of feedback regulation for L-ascorbate synthesis; reversible inhibition by the end-product of the biosynthetic pathway); N-ethylmaleimide (5 mM: 67% inhibition; 5 mM, 67% inhibition. Inhibition is restored to 71% by incubation with 5 mM GSH); p-chloromercuribenzoate (0.2 mM, 92% inhibition)
Ki: 0.133 mM for L-ascorbate (pH 7.5, 37°C); 0.1332 mM for L-ascorbate (linear-competitive inhibition, pH 7.5, 37°C)
KM: 0.0179 mM for NAD+ (pH 7.5, 37°C); 0.116 mM for L-galactose (pH 7.5, 37°C); 0.1162 mM for L-galactose (pH 7.5, 37°C); 1.5 mM for L-gulose (pH 7.5, 37°C)
Specific activity: 0.25 µmol/min/mg (purified protein from spinach, pH 7.5, 37°C); 2.17 µmol/min/mg (pH 7.5, 37°C); 2.17 µmol/min/mg (purified recombinant protein, pH 7.5, 37°C)
Function: metabolism (key enzyme in the biosynthetic pathway of L-ascorbate in plants)
Source tissue: cotyledon; leaf; root; stem
Subunits: homodimer (2 * 36000, SDS-PAGE); homodimer (2 * 36000, SDS-PAGE, gel filtration, 35261 Da calculated); homodimer (2 * 35261, calculated from sequence)
Molecular weight: 35261 Da (2 * 35261, calculated from sequence); 36000 Da (2 * 36000, SDS-PAGE); 36000 Da (2 * 36000, SDS-PAGE, gel filtration, 35261 Da calculated); 75000 Da (gel filtration)
pH optimum: 9.25; 9.3
Temperature optimum: 40 °C
Cloning: expression in Escherichia coli; fusion construct with glutathione S-transferase expressed in Escherichia coli BL21(DE3)pLysS
Purification: ammonium sulfate precipitation, anion exchange chromatography, hydrophobic interaction chromatography and gel filtration, recombinant fusion protein by GST-affinity chromatography
Names used: GDH; L-galactose dehydrogenase; L-GalDH

Gatzek, S.; Wheeler, G.L.; Smirnoff, N. Antisense suppression of L-galactose dehydrogenase in Arabidopsis thaliana provides evidence for its role in ascorbate synthesis and reveals light modulated L-galactose synthesis (2002), Plant J., 30, 541-553.
Organisms: Arabidopsis thaliana, Pisum sativum
Protein: LGALDH (O81884) [Arabidopsis thaliana]
Natural substrates and products: L-galactose + NAD+ => L-galactono-1,4-lactone + NADH + H+ (a step in the Smirnoff-Wheeler pathway, ascorbate biosynthesis in higher plants) [Pisum sativum, Arabidopsis thaliana]
Substrates and products: L-fucose + NAD+ -> ? [Arabidopsis thaliana]; L-fucose + NAD+ -> ? + NADH + H+ [Arabidopsis thaliana]; L-galactose + NAD+ => L-galactono-1,4-lactone + NADH + H+ [Pisum sativum, Arabidopsis thaliana]; L-galactose + NAD+ => L-galactono-1,4-lactone + NADH + H+ (activity with 0.1 mM NADP+ is 6% of that with NAD+, lower activity with L-sorbosone, no activity with D-arabinose and L-fucose) [Pisum sativum]; L-galactose + NAD+ -> L-galactono-1,4-lactone + NADH + H+ (NAD+ preferred cofactor, lower activity with L-sorbosone, no activity with D-arabinose, D-galactose, D-glucose and D-mannose) [Arabidopsis thaliana]; L-galactose + NADP+ -> L-galactono-1,4-lactone + NADPH + H+ [Arabidopsis thaliana]; L-gulose + NAD+ -> ? [Pisum sativum]; L-gulose + NAD+ -> ? + NADH + H+ [Pisum sativum]; L-sorbosone + NAD+ -> ? [Arabidopsis thaliana]; no activity is detectable with D-arabinose, D-galactose, D-glucose and D-mannose [Arabidopsis thaliana]
Cofactors: NAD+ [Pisum sativum, Arabidopsis thaliana]; NAD+ (preferred cofactor) [Arabidopsis thaliana]; NAD+ (the activity with 0.1 mM NADP+ is 6% of that with NAD+) [Pisum sativum]
Inhibitors (-): L-galactono-1,4-lactone (uncompetitive) [Pisum sativum]; N-ethylmaleimide (1 mM, 90% inhibition; 90% inhibition with 1 mM) [Pisum sativum]; oxidized glutathione (5 mM, 65% inhibition; 65% inhibition with 5 mM) [Pisum sativum]
KM: 0.0203 mM for NAD+ (pH 7.5, temperature not specified in the publication) [Arabidopsis thaliana]; 0.085 mM for L-galactose (pH 7.5, temperature not specified in the publication) [Arabidopsis thaliana]; 0.43 mM for L-galactose (pH 7.5, 22°C) [Pisum sativum]; 0.43 mM for L-galactose (pH 7.5, temperature not specified in the publication) [Pisum sativum]; 0.59 mM for NADP+ (pH 7.5, temperature not specified in the publication) [Arabidopsis thaliana]; 3.7 mM for L-gulose (pH 7.5, 22°C) [Pisum sativum]; 3.7 mM for L-gulose (pH 7.5, temperature not specified in the publication) [Pisum sativum]; 56.3 mM for L-fucose (pH 7.5, temperature not specified in the publication) [Arabidopsis thaliana]
Function: metabolism (role in ascorbate biosynthesis) [Pisum sativum, Arabidopsis thaliana]
Source tissue: embryonic axis [Pisum sativum, Arabidopsis thaliana]; seedling [Pisum sativum]
Subunits: homodimer (2 * 42200, SDS-PAGE and gel filtration) [Arabidopsis thaliana]; homodimer (2 * 42200, SDS-PAGE) [Arabidopsis thaliana]; homotetramer (4 * 40000, SDS-PAGE) [Pisum sativum]; homotetramer (4 * 40000, gel filtration and SDS-PAGE, N-terminal sequencing) [Pisum sativum]
Molecular weight: 40000 Da (4 * 40000, SDS-PAGE) [Pisum sativum]; 40000 Da (4 * 40000, gel filtration and SDS-PAGE, N-terminal sequencing) [Pisum sativum]; 42200 Da (2 * 42200, SDS-PAGE and gel filtration) [Arabidopsis thaliana]; 42200 Da (2 * 42200, SDS-PAGE) [Arabidopsis thaliana]; 87500 Da (gel filtration) [Arabidopsis thaliana]; 87500 Da (gel filtration, two peaks of activity at 42400 Da and 87500 Da) [Arabidopsis thaliana]; 156000 Da (gel filtration) [Pisum sativum]
pH optimum: 8 [Pisum sativum]; 8.5-9 [Arabidopsis thaliana]
Cloning: expression in Escherichia coli [Arabidopsis thaliana]; His-tagged version expressed in Escherichia coli BL21(DE3)lysS, expressed in Nicotiana tabacum SRI [Arabidopsis thaliana]
Purification: ammonium sulfate precipitation, hydrophobic interaction chromatography, anion exchange chromatography, Blue Sepharose affinity chromatography and gel filtration [Pisum sativum]; immobilized metal ion affinity chromatography (Ni2+) and gel filtration [Arabidopsis thaliana]
Names used: L-galactose dehydrogenase [Pisum sativum, Arabidopsis thaliana]; L-GalDH [Pisum sativum, Arabidopsis thaliana]

Li, M.; Ma, F.; Guo, C.; Liu, J. Ascorbic acid formation and profiling of genes expressed in its synthesis and recycling in apple leaves of different ages (2010), Plant Physiol. Biochem., 48, 216-224.
Organisms: Malus domestica
Protein: Q84L20 (Borkh cv. Gala)
Substrates and products: L-galactose + NAD+ -> L-galactono-1,4-lactone + NADH + H+
Cofactors: NAD+
Function: physiological function (specific activity depends on leaf age)
Source tissue: leaf
Names used: L-galactose 1-dehydrogenase

Wheeler, G.L.; Jones, M.A.; Smirnoff, N. The biosynthetic pathway of vitamin C in higher plants (1998), Nature, 393, 365-369.
Organisms: Arabidopsis thaliana, Pisum sativum
Natural substrates and products: L-galactose + NAD+ -> L-galactono-1,4-lactone + NADH + H+ (a step in the Smirnoff-Wheeler pathway, ascorbate biosynthesis in higher plants) [Pisum sativum, Arabidopsis thaliana]
Substrates and products: L-galactose + NAD+ -> L-galactono-1,4-lactone + NADH + H+ [Pisum sativum, Arabidopsis thaliana]; no activity with D-galactose, D-glucose, D-mannose, L-fucose and D-arabinose. The enzyme oxidizes L-sorbosone with very low affinity [Pisum sativum]
Cofactors: NAD+ (the reduction activity with NADP+ is 10% of that with NAD+) [Pisum sativum]; NADP+ (the reduction activity with NADP+ is 10% of that with NAD+) [Pisum sativum]
KM: 0.3 mM for L-galactose (pH 7.5, temperature not specified in the publication) [Pisum sativum]
Source tissue: embryonic axis [Pisum sativum]; leaf [Arabidopsis thaliana]
Purification: partial [Pisum sativum]

Li, M.; Chen, X.; Wang, P.; Ma, F. Ascorbic acid accumulation and expression of genes involved in its biosynthesis and recycling in developing apple fruit (2011), J. Am. Soc. Hort. Sci., 136, 231-238.
Organisms: Malus domestica, Malus domestica Gala
Source tissue: fruit (the enzyme shows an expression pattern similar to the ascorbate levels and changes in fruits during development, overview) [Malus domestica]
Names used: L-galactose dehydrogenase [Malus domestica]

Yang, X.Y.; Xie, J.X.; Wang, F.F.; Zhong, J.; Liu, Y.Z.; Li, G.H.; Peng, S.A. Comparison of ascorbate metabolism in fruits of two citrus species with obvious difference in ascorbate content in pulp (2011), J. Plant Physiol., 168, 2196-2205.
Organisms: Citrus sinensis, Citrus unshiu
Protein: cvs. Newhall Dream, navel oranges [Citrus sinensis]; E9M5S4 (cvs.Egan No.2 and Guoqing No.1, Satsuma mandarins) [Citrus unshiu]
Natural substrates and products: L-galactose + NAD+ -> L-galactono-1,4-lactone + NADH + H+ [Citrus sinensis, Citrus unshiu]
Cofactors: NAD+ [Citrus sinensis, Citrus unshiu]
Function: metabolism (the enzyme is involved in the ascorbate bioosynthesis in fruits) [Citrus sinensis, Citrus unshiu]
Source tissue: fruit (comparison of enzyme activity and ascorbate pool size in fruit pulp of orange and Satsuma mandarins, i.e. Citrus sinensis and Citrus unshiu, overview) [Citrus sinensis, Citrus unshiu]; leaf [Citrus unshiu]; quantitative real-time PCR expression analysis [Citrus sinensis]; quantitative real-time PCR expression analysis in peel pulp and source leaf [Citrus unshiu]
Cloning: quantitative real-time PCR expression analysis [Citrus sinensis, Citrus unshiu]
Names used: GDH [Citrus sinensis, Citrus unshiu]; L-galactose dehydrogenase [Citrus sinensis, Citrus unshiu]

Mellado, M.; Contreras, R.A.; Gonzalez, A.; Dennett, G.; Moenne, A. Copper-induced synthesis of ascorbate, glutathione and phytochelatins in the marine alga Ulva compressa (Chlorophyta) (2012), Plant Physiol. Biochem., 51, 102-108.
Organisms: Ulva compressa
Natural substrates and products: L-galactose + NAD+ -> L-galactono-1,4-lactone + NADH + H+
Cofactors: NAD+
Inhibitors (-): lycorine
Specific activity: 16.4 µmol/min/mg (control alga, pH 7.5, 37°C); 25.5 µmol/min/mg (copper treated alga, pH 7.5, 37°C)
Function: metabolism (the enzyme is involved in the ascorbate bioosynthesis in fruits)
Expression: up-regulated (the enzyme expression increases until day 7, with maximal level at day 5-7, of copper treatment of the alga)
pH optimum: 7.5 (assay at)
Temperature optimum: 37 °C (assay at)
Names used: GDH; L-galactose dehydrogenase

Momma, M.; Fujimoto, Z. Expression, crystallization and preliminary X-ray analysis of rice L-galactose dehydrogenase (2013), Acta Crystallogr. Sect. F, 69, 809-811.
Organisms: Oryza sativa
Natural substrates and products: L-galactose + NAD+ -> L-galactono-1,4-lactone + NADH + H+
Cofactors: NAD+
Function: metabolism (key enzyme in the biosynthesis of ascorbic acid)
Subunits: monomer (1 * 35000, SDS-PAGE)
Molecular weight: 34000 Da (gel filtration); 35000 Da (1 * 35000, SDS-PAGE)
Crystal structure: sitting drop vapor diffusion method, using 0.1 M bis-Tris pH 6.5, 0.2 M MgCl2, 25% (w/v) polyethylene glycol 3350
Cloning: expressed in Escherichia coli BL21(DE3) cells
Purification: Ni2+-charged HiTrap column chromatography and Superdex 200 pg gel filtration
Names used: L-GalDH

Jiang, Z.Y.; Zhong, Y.; Zheng, J.; Ali, M.; Liu, G.D.; Zheng, X.L. L-ascorbic acid metabolism in an ascorbate-rich kiwifruit (Actinidia eriantha Benth.) cv. White during postharvest (2018), Plant Physiol. Biochem., 124, 20-28 .
Organisms: Actinidia eriantha
Protein: C0LVA5 (cv. White, Actinidia fulvicoma var. lanata)
Natural substrates and products: L-galactose + NAD+ <=> L-galactono-1,4-lactone + NADH + H+
Cofactors: NAD+; NADH
Function: metabolism (L-ascorbic acid (AsA) biosynthesis through the L-galactose pathway supplemented by D-galacturonic acid pathway and AsA recycling collectively contributes to accumulating and remaining higher AsA level in kiwifruit cv. White during postharvest. L-Galactose dehydrogenase (GalDH) activity and relative expressions of the genes encoding GDP-D-mannose diphosphorylase (GMP), L-galactose-1-P phosphatase (GPP), GDP-L-galactose phosphorylase (GGP), GalDH and GalUR are important for regulation of AsA biosynthesis. The genes including GMP, GME, GGP, GPP, GalDH, and GalLDH involve in L-galactose pathway. The activity and expression of dehydroascorbate reductase (DHAR) are primarily responsible for regulation of AsA recycling in kiwifruit cv. White during postharvest. Changes in activities of enzymes involved in AsA metabolism in the fruit during storage, quantitative real-time PCR expression analysis. GalDH activity is positively correlated with AsA content. GalLDH activity maintains a relatively steady level for the first 17 days of fruit storage, and then decreases a lowest level at 21 days of storage. The expression of GalDH increases sharply during the first 9 days, and then gradually increases to about 4times higher level compared to the initial level whereas, GalLDH is stably expressed with a slight fluctuation during storage)
Localisation: soluble
Source tissue: fruit
pH optimum: 8.5 (assay at)
Temperature optimum: 25 °C (assay at)
Cloning: quantitative real-time PCR enzyme expression analysis in Actinidia eriantha cv. White
Names used: GALDH; L-galactose dehydrogenase